MNXR139586: R08067

Reaction: 9-ribosyl-trans-zeatin = Dihydrozeatin riboside
Not balanced or not checked.

The same reaction in each source database:
- KEGG R08067: trans-Zeatin riboside <=> Dihydrozeatin riboside
- ModelSEED rxn07856 (R08067): 2 H+ + trans-Zeatin riboside = Dihydrozeatin riboside
